EC 2.7.1.197: protein-N(pi)-phosphohistidine--D-mannitol phosphotransferase

Other names: D-mannitol PTS permease
Class: Transferases (EC 2.-.-.-) > Transferring phosphorus-containing groups (EC 2.7.-.-) > Phosphotransferases with an alcohol group as acceptor (EC 2.7.1.-)
Reaction catalysed:
- D-mannitol(out) + N(pros)-phospho-L-histidyl-[protein] = D-mannitol 1-phosphate(in) + L-histidyl-[protein]
Rhea reactions: D-mannitol(out) + N(pros)-phospho-L-histidyl-[protein] = D-mannitol 1-phosphate(in) + L-histidyl-[protein] (RHEA:33363)
Comments:
- This enzyme is a component (known as enzyme II) of a phosphoenolpyruvate (PEP)-dependent, sugar transporting phosphotransferase system (PTS).
- The system, which is found only in prokaryotes, simultaneously transports its substrate from the periplasm or extracellular space into the cytoplasm and phosphorylates it.
- The phosphate donor, which is shared among the different systems, is a phospho-carrier protein of low molecular mass that has been phosphorylated by EC 2.7.3.9 (phosphoenolpyruvate--protein phosphotransferase).
- Enzyme II, on the other hand, is specific for a particular substrate, although in some cases alternative substrates can be transported with lower efficiency.
- The reaction involves a successive transfer of the phosphate group to several amino acids within the enzyme before the final transfer to the substrate.
- Formerly EC 2.7.1.69.

Swiss-Prot proteins (27 in 25 organisms):
- Bacillus subtilis (strain 168): mtlR (P96574), mtlA (P42956)
- Buchnera aphidicola subsp. Acyrthosiphon pisum (strain APS) (Acyrthosiphon pisum symbiotic bacterium): mtlA (P57635)
- Buchnera aphidicola subsp. Baizongia pistaciae (strain Bp): mtlA (Q89A36)
- Buchnera aphidicola subsp. Schizaphis graminum (strain Sg): mtlA (Q8K911)
- Clostridium acetobutylicum (strain ATCC 824 / DSM 792 / JCM 1419 / IAM 19013 / LMG 5710 / NBRC 13948 / NRRL B-527 / VKM B-1787 / 2291 / W): mtlA (O65989)
- Escherichia coli (strain K12): mtlA (P00550), cmtA (P69826)
- Escherichia coli O157:H7: cmtA (P69827)
- Geobacillus stearothermophilus (Bacillus stearothermophilus): mtlA (P50852)
- Halalkalibacterium halodurans (strain ATCC BAA-125 / DSM 18197 / FERM 7344 / JCM 9153 / C-125) (Bacillus halodurans): mtlA (Q9K678)
- Klebsiella pneumoniae: mtlA (Q9XBM7)
- Mycoplasmoides pneumoniae (strain ATCC 29342 / M129 / Subtype 1) (Mycoplasma pneumoniae): mtlA (P75146)
- Pasteurella multocida (strain Pm70): mtlA (Q9CLY8)
- Staphylococcus aureus (strain COL): mtlA (Q5HE48)
- Staphylococcus aureus (strain MRSA252): mtlA (Q6GES1)
- Staphylococcus aureus (strain MSSA476): mtlA (Q6G7F6)
- Staphylococcus aureus (strain MW2): mtlA (Q7A0A4)
- Staphylococcus aureus (strain Mu50 / ATCC 700699): mtlA (Q99SA3)
- Staphylococcus aureus (strain N315): mtlA (Q7A4B3)
- Staphylococcus carnosus: mtlA (P28008)
- Staphylococcus haemolyticus (strain JCSC1435): mtlA (Q4L9Y1)
- Staphylococcus saprophyticus subsp. saprophyticus (strain ATCC 15305 / DSM 20229 / NCIMB 8711 / NCTC 7292 / S-41): mtlA (Q49ZA3)
- Streptococcus mutans serotype c (strain ATCC 700610 / UA159): mtlA (Q9KJ75)
- Streptococcus pneumoniae (strain ATCC BAA-255 / R6): mtlA (Q8DR34)
- Streptococcus pneumoniae serotype 4 (strain ATCC BAA-334 / TIGR4): mtlA (Q97SH4)
- Vibrio cholerae serotype O1 (strain ATCC 39315 / El Tor Inaba N16961): mtlA (Q9KKQ7)
